Pathway: L-valine biosynthesis
Organism: Saccharolobus solfataricus (strain ATCC 35092 / DSM 1617 / JCM 11322 / P2) (Sulfolobus solfataricus)

Class: Amino-acid biosynthesis

Sub-pathway: L-valine from pyruvate
Step 2 of 4: Ketol-acid reductoisomerase (NADP(+)), gene ilvC (SSO0576), UniProt Q9UWX9, EC 1.1.1.86
  (2R)-2,3-dihydroxy-3-methylbutanoate + NADP(+) = (2S)-2-acetolactate + NADPH + H(+) [RHEA:22068]
  (2R,3R)-2,3-dihydroxy-3-methylpentanoate + NADP(+) = (S)-2-ethyl-2-hydroxy-3-oxobutanoate + NADPH + H(+) [RHEA:13493]
  Cofactors: Mg(2+)
  Function: Involved in the biosynthesis of branched-chain amino acids (BCAA). Catalyzes an alkyl-migration followed by a ketol-acid reduction of (S)-2-acetolactate (S2AL) to yield (R)-2,3-dihydroxy-isovalerate. In the isomerase reaction, S2AL is rearranged via a Mg-dependent methyl migration to produce 3-hydroxy-3-methyl-2-ketobutyrate (HMKB). In the reductase reaction, this 2-ketoacid undergoes a metal-dependent reduction by NADPH to yield (R)-2,3-dihydroxy-isovalerate.
  Evidence for the pathway: by sequence model
Step 2 of 4: Putative ketol-acid reductoisomerase 2, gene ilvC2 (SSO1322), UniProt Q97YJ9, EC 1.1.1.86
  (2R)-2,3-dihydroxy-3-methylbutanoate + NADP(+) = (2S)-2-acetolactate + NADPH + H(+) [RHEA:22068]
  (2R,3R)-2,3-dihydroxy-3-methylpentanoate + NADP(+) = (S)-2-ethyl-2-hydroxy-3-oxobutanoate + NADPH + H(+) [RHEA:13493]
Step 2 of 4: Putative ketol-acid reductoisomerase 3, gene ilvC3 (SSO1942), UniProt Q97X13, EC 1.1.1.86
  (2R)-2,3-dihydroxy-3-methylbutanoate + NADP(+) = (2S)-2-acetolactate + NADPH + H(+) [RHEA:22068]
  (2R,3R)-2,3-dihydroxy-3-methylpentanoate + NADP(+) = (S)-2-ethyl-2-hydroxy-3-oxobutanoate + NADPH + H(+) [RHEA:13493]
Step 3 of 4: Dihydroxy-acid dehydratase, gene ilvD (SSO3107), UniProt Q97UB2, EC 4.2.1.9
  (2R)-2,3-dihydroxy-3-methylbutanoate => 3-methyl-2-oxobutanoate + H2O [RHEA:24809]
  (2R,3R)-2,3-dihydroxy-3-methylpentanoate => (S)-3-methyl-2-oxopentanoate + H2O [RHEA:27694]
  Cofactors: [2Fe-2S] cluster, Mg(2+)
  Evidence for the pathway: by sequence model
